Glutathione metabolism in Xanthomonas oryzae
Subsystem of Konduru2020 - Genome-scale metabolic reconstruction and in silico analysis of rice leaf blight pathogen, Xanthomonas oryzae (BioModels MODEL1912100001), a genome-scale metabolic model of Xanthomonas oryzae. It holds 7 reactions and 8 genes.

1. Aminopeptidase (pro-gly), EC 3.4.11.2
   H2O + L-Prolinylglycine → Glycine + L-Proline  (cytosol or cell or cytosol)
   Genes: XOO0916

2. Glutathione synthetase, EC 6.3.2.3
   ATP + gamma-L-Glutamyl-L-cysteine + Glycine → ADP + Reduced glutathione + H+ + Phosphate  (cytosol or cell or cytosol)
   Genes: XOO1745

3. GTHPOR, EC 1.11.1.9
   2 Reduced glutathione + Hydrogen peroxide ⇌ Reduced glutathione + 2 H2O  (cytosol or cell or cytosol)
   Genes: XOO2339 or XOO4575

4. GTDR, EC 1.8.1.7
   Reduced glutathione + H+ + Nicotinamide adenine dinucleotide phosphate - reduced → 2 Reduced glutathione + Nicotinamide adenine dinucleotide phosphate  (cytosol or cell or cytosol)
   Genes: XOO3110

5. GTGGAP, EC 2.3.2.2
   Reduced glutathione + H2O ⇌ Cys-Gly + L-Glutamate  (cytosol or cell or cytosol)
   Genes: XOO2505

6. Alanyl aminopeptidase (cys-gly), EC 3.4.11.2
   Cys-Gly + H2O → L-Cysteine + Glycine  (cytosol or cell or cytosol)
   Genes: XOO0916

7. Gamma-glutamylcysteine synthetase, EC 6.3.2.2
   ATP + L-Cysteine + L-Glutamate → ADP + gamma-L-Glutamyl-L-cysteine + H+ + Phosphate  (cytosol or cell or cytosol)
   Genes: XOO3873 or XOO3877